Organisms with evidence: Leisingera caerulea
Source: MetaCyc
The source copy stores no step order; order and directions below are inferred from shared metabolites.

Reactions in order:
1. [(2-trimethyl)aminoethyl]phosphonate + oxygen + 2-oxoglutarate => (1R)-(1-hydroxy-2-trimethylamino)ethylphosphonate + succinate + CO2 (EC 1.14.11.72)
   enzyme: (2-trimethylamino)ethylphosphonate dioxygenase [Leisingera caerulea], encoded by tmpA (A0A4V8H042)
2. (1R)-(1-hydroxy-2-trimethylamino)ethylphosphonate + oxygen => glycine betaine + phosphate + 2 H+ (EC 1.13.11.90)
   enzyme: (R)-1-hydroxy-(2-trimethylamino)ethylphosphonate oxygenase [Leisingera caerulea], encoded by tmpB (A0A4V8H040)

Genes (2): tmpA, tmpB

Pathway name: (2-trimethylamino)ethylphosphonate degradation

Identifier: PWY-8124
Pathway class: Phosphonate Compound Degradation
Expected taxonomic range: Bacteria
